High-throughput cluster 346
Organism: Saccharomyces cerevisiae S288C
Source: YHTP2008, clusters from affinity purification and mass spectrometry

Subunits:
YLL032C
YML119W